Organism: Homo sapiens
Source: DisGeNet, disease

Members (2):
- JAK2, SERPIND1

Category: Mesenteric Vascular Occlusion